Organism: Photobacterium profundum (strain SS9)

Sub-pathway: glycine from L-threonine
Step 1 of 2: L-threonine 3-dehydrogenase, gene tdh (PBPRA1730), UniProt Q6LRD9, EC 1.1.1.103
  L-threonine + NAD(+) = (2S)-2-amino-3-oxobutanoate + NADH + H(+) [RHEA:13161]
  Cofactors: Zn(2+)
  Location: Cytoplasm
  Evidence for the pathway: by sequence model

Pathway: L-threonine degradation via oxydo-reductase pathway (amino-acid degradation) in Photobacterium profundum (strain SS9).
